Prostacyclin signalling through prostacyclin receptor

Organism: Homo sapiens
Source: Reactome R-HSA-392851

Parent pathway: Platelet homeostasis

Prostacyclin (PGI2) is continuously produced by healthy vascular endothelial cells. It inhibits platelet activation through interaction with the Gs-coupled receptor PTGIR, leading to increased cAMP, a consequent increase in cAMP-dependent protein kinase activity which prevents increases of cytoplasmic [Ca2+] necessary for activation (Woulfe et al. 2001). PGI2 is also an effective vasodilator. These effects oppose the effects of thromboxane (TXA2), another eicosanoid, creating a balance of blood circulation and platelet activation.
Evidence (PubMed): 11413156, 17164137

Steps, following the curated links (steps without a link are placed after those that make their inputs):

(1) IP receptor can bind prostacyclin
Prostacyclin (PGI2) prevents formation of the platelet plug involved in primary hemostasis (a part of blood clot formation) and is an effective vasodilator. Binding to its receptor (IP, PTGIR) (Boie et al. 1994) allows coupling to and activation of the G protein alpha s subunit, which leads to activation of cAMP and increase in protein kinase A (PKA) activity (Schwaner et al. 1995).
Equation: PTGIR [plasma membrane] + PGI2 [extracellular region] → PTGIR:PGI2 [plasma membrane]
Where:
  PGI2 = prostaglandin I2(1-)
  PTGIR:PGI2 = complex of PTGIR, PGI2
Evidence (PubMed): 7514139, 12446735, 7512962, 2474350, 7532011
Leads to: step 2
Leads on, in another pathway, to: ADORA2B:Ade-Rib binds heterometric G-protein Gs (in ADORA2B mediated anti-inflammatory cytokines production); Liganded Gs-activating GPCRs bind inactive heterotrimeric Gs (in G alpha (s) signalling events)

(2) Activated prostacyclin receptor binds G-protein Gs
The human prostacyclin receptor (IP) and G-protein alpha (s) physically interact through contacts between the IP iLP1 domain and the C-terminal residues of the G alpha (s) protein.
Equation: PTGIR:PGI2 + Heterotrimeric G-protein Gs (inactive) → Prostacyclin:prostacyclin receptor:Gs (inactive)
Compartment: plasma membrane
Where:
  Heterotrimeric G-protein Gs (inactive) = complex of G alpha (s):GDP, G-protein beta-gamma complex
  G alpha (s):GDP = complex of GNAS, GDP
  GNAS = any of GNAS2, GNAS1
  G-protein beta-gamma complex = complex of G-protein gamma subunit, GNB
  G-protein gamma subunit = any of GNG2, GNG3, GNG4, GNG5, GNG7, GNG8, GNGT2, GNG10, GNG11, GNG12, GNG13, GNGT1
  GNB = any of GNB1, GNB2, GNB3, GNB4, GNB5
  Prostacyclin:prostacyclin receptor:Gs (inactive) = complex of PTGIR:PGI2, Heterotrimeric G-protein Gs (inactive)
Evidence (PubMed): 16460020
Leads to: step 3

(3) Gs activation by prostacyclin receptor
The G-protein alpha subunit exchanges GDP for GTP
Equation: GTP [cytosol] + Prostacyclin:prostacyclin receptor:Gs (inactive) [plasma membrane] → GDP [plasma membrane] + Prostacyclin:prostacyclin receptor:G-protein Gs (active) [plasma membrane]
Catalyst: Prostacyclin:prostacyclin receptor:Gs (inactive) [plasma membrane], guanyl-nucleotide exchange factor activity (active unit: PTGIR)
Where:
  Prostacyclin:prostacyclin receptor:G-protein Gs (active) = complex of Heterotrimeric G-protein Gs (active), PTGIR:PGI2
  Heterotrimeric G-protein Gs (active) = complex of Gs:GTP, G-protein beta-gamma complex
  Gs:GTP = complex of GTP, GNAS
Evidence (PubMed): 15980156
Leads to: step 4

(4) Dissociation of the Prostacyclin receptor:Gs complex
The classical view of G-protein signalling is that the G-protein alpha subunit dissociates from the beta:gamma dimer. Activated G alpha (s) and the beta:gamma dimer then participate in separate signaling cascades. Although G protein dissociation has been contested (e.g. Bassi et al. 1996), recent in vivo experiments have demonstrated that dissociation does occur, though possibly not to completion (Lambert 2008).
Equation: Prostacyclin:prostacyclin receptor:G-protein Gs (active) [plasma membrane] → Gs:GTP [plasma membrane] + PTGIR [plasma membrane] + G-protein beta-gamma complex [plasma membrane] + PGI2 [extracellular region]
Evidence (PubMed): 3141418, 8736705, 18577758
Leads on, in another pathway, to: PAK1:ARHGEF6 complex binds G-protein beta-gamma complex (in G beta:gamma signalling through CDC42); G beta-gamma complex and PIP3 recruit BTK to membrane (in G beta:gamma signalling through BTK); G alpha (s) activates adenylate cyclase (in Vasopressin regulates renal water homeostasis via Aquaporins); Gbeta:gamma activation of PLC beta (in G beta:gamma signalling through PLC beta); Gbeta:gamma recruits PI3K gamma (in G beta:gamma signalling through PI3Kgamma); G alpha (s) auto-inactivates by hydrolysing GTP to GDP (in G alpha (s) signalling events)

(5) PTGIR binds PTGIR agonists
The endogenous prostanoid prostacyclin is continuously produced by healthy vascular endothelial cells and inhibits platelet activation through interaction with the Gs-coupled prostacyclin receptor PTGIR. Prostacyclin prevents formation of the platelet plug involved in primary hemostasis (a part of blood clot formation) and is also an effective vasodilator.
Pulmonary arterial hypertension (PAH) is a chronic, progressive, multifactorial disease. The endothelin, nitric oxide (NO), and prostacyclin pathways are involved in PAH and combined therapies that target each of these pathways are currently recommended. The PTGIR agonists iloprost and treprostinil (Whittle et al. 2012) are indicated for PAH (Gąsecka et al. 2021). Selexipag is a novel oral PTGIR agonist drug with vasodilatory and antiproliferative effects. It is the prodrug, metabolised to the active form MRE-269 (Kuwano et al. 2007). Selexipag is well tolerated and safe when used to treat PAH in children (Hansmann et al. 2020, Bravo-Valenzuela et al. 2021).
Equation: PTGIR agonists [extracellular region] + PTGIR [plasma membrane] → PTGIR:PTGIR agonists [plasma membrane]
Where:
  PTGIR agonists = any of LRX-15, iloprost, MRE-269 (5852)
  LRX-15 = treprostinil [Guide to Pharmacology:5820]
  iloprost = iloprost [Guide to Pharmacology:1895]
  PTGIR:PTGIR agonists = complex of PTGIR agonists, PTGIR
Evidence (PubMed): 10634944, 32362477, 17545310, 33801460, 33679065, 22480736

Members (20): 5852, GNAS, GNB1, GNB2, GNB3, GNB4, GNB5, GNG10, GNG11, GNG12, GNG13, GNG2, GNG3, GNG4, GNG5, GNG7, GNG8, GNGT1, GNGT2, PTGIR